MNXR185380: reaction in the MetaNetX namespace

Reaction: adenosine 3',5'-bisphosphate (MNXM1103458) + Sulfatide (MNXM727408) = 3'-phosphoadenylyl sulfate (MNXM1104555) + Cerebrosides (MNXM744243)
Not balanced or not checked.

The same reaction in each source database:
- ModelSEED rxn43804: 3-phosphoadenylylsulfate + Cerebrosides = Adenosine 3-5-bisphosphate + H+ + Sulfatide
